pleckstrin homology domain-containing family A member 1/2
KEGG ortholog K23796
Symbol: PLEKHA1_2

Functional classification:
  KEGG Orthology (KO) > Brite Hierarchies > Protein families: signaling and cellular processes > Domain-containing proteins not elsewhere classified
  Domain-containing proteins not elsewhere classified > Pleckstrin homology (PH) domain-containing proteins > Other PH domain-containing proteins

Genes in model organisms:
  Homo sapiens (human): PLEKHA1, PLEKHA2
  Mus musculus (house mouse): Plekha1, Plekha2
  Rattus norvegicus (rat): Plekha1, Plekha2
  Danio rerio (zebrafish): plekha2, plekha1b, plekha1a

Cross-references:
  GO: 0043325

References:
  Dowler S et al. Identification of pleckstrin-homology-domain-containing proteins with novel phosphoinositide-binding specificities. Biochem J 351:19-31 (2000) doi:10.1042/0264-6021:3510019
  Marshall AJ et al. TAPP1 and TAPP2 are targets of phosphatidylinositol 3-kinase signaling in B cells: sustained plasma membrane recruitment triggered by the B-cell antigen receptor. Mol Cell Biol 22:5479-91 (2002) doi:10.1128/mcb.22.15.5479-5491.2002
